Reaction: 8 (6Z,9Z,12Z)-octadecatrienoyl-CoA [side 1] + 16 FADH2 [side 2] + CoA [side 2] + 8 NADPH [side 2] = 16 FAD [side 2] + 9 R group 2 Coenzyme A [side 1] + 8 NADP(+) [side 2]
Not balanced or not checked. Transport between compartments.
Compounds:
- (6Z,9Z,12Z)-octadecatrienoyl-CoA (MNXM1104071; chebi:57363), C39H60N7O17P3S, charge -4, SMILES CCCCC/C=C\C/C=C\C/C=C\CCCCC(=O)SCCNC(=O)CCNC(=O)[C@H](O)C(C)(C)COP(=O)([O-])OP(=O)([O-])OC[C@H]1O[C@@H](N2C=NC3=C2N=CN=C3N)[C@H](O)[C@@H]1OP(=O)([O-])[O-]
- FADH2 (MNXM1105762; chebi:58307), C27H33N9O15P2, charge -2, SMILES CC1=CC2=C(C=C1C)N(C[C@H](O)[C@H](O)[C@H](O)COP(=O)([O-])OP(=O)([O-])OC[C@H]1O[C@@H](N3C=NC4=C3N=CN=C4N)[C@H](O)[C@@H]1O)C1=C(N2)C(=O)NC(=O)N1
- CoA (MNXM727276; chebi:57287), C21H32N7O16P3S, charge -4, SMILES CC(C)(COP(=O)([O-])OP(=O)([O-])OC[C@H]1O[C@@H](N2C=NC3=C2N=CN=C3N)[C@H](O)[C@@H]1OP(=O)([O-])[O-])[C@@H](O)C(=O)NCCC(=O)NCCS
- NADPH (MNXM738702; chebi:57783), C21H26N7O17P3, charge -4, SMILES NC(=O)C1=CN([C@@H]2O[C@H](COP(=O)([O-])OP(=O)([O-])OC[C@H]3O[C@@H](N4C=NC5=C4N=CN=C5N)[C@H](OP(=O)([O-])[O-])[C@@H]3O)[C@@H](O)[C@H]2O)C=CC1
- FAD (MNXM1364149; chebi:57692), C27H33N9O15P2, charge 0, SMILES CC1=CC2=C(C=C1C)N(C[C@H](O)[C@H](O)[C@H](O)COP(=O)(O)OP(=O)(O)OC[C@H]1O[C@@H](N3C=NC4=C3N=CN=C4N)[C@H](O)[C@@H]1O)C1=NC(=O)NC(=O)C1=N2
- R group 2 Coenzyme A (MNXM162348; biggM:R2coa_cho)
- NADP(+) (MNXM5; chebi:58349), C21H25N7O17P3, charge -3, SMILES NC(=O)C1=CC=C[N+]([C@@H]2O[C@H](COP(=O)([O-])OP(=O)([O-])OC[C@H]3O[C@@H](N4C=NC5=C4N=CN=C5N)[C@H](OP(=O)([O-])[O-])[C@@H]3O)[C@@H](O)[C@H]2O)=C1

The same reaction in each source database:
- BiGG: 2 Flavin adenine dinucleotide oxidized [mitochondrion] + Nicotinamide adenine dinucleotide phosphate [mitochondrion] + 1.125 R group 2 Coenzyme A [cytosol] = 0.125 Coenzyme A [mitochondrion] + 2 Flavin adenine dinucleotide reduced [mitochondrion] + H+ [mitochondrion] + Nicotinamide adenine dinucleotide phosphate - reduced [mitochondrion] + Gamma-linolenoyl-CoA [cytosol]

Names: R group artificial flux

Source identifiers: BiGG ARTFR203_cho
MetaNetX MNXR142632
